FHL1 (SGD:S000006308)
Organism: Saccharomyces cerevisiae S288C
Type: Gene Ontology causal activity model

Annotated activities:
- FHL1 has RNA polymerase II cis-regulatory region sequence-specific DNA binding [direct assay: PMID 27016735]
- FHL1 acts in negative regulation of ribosomal protein gene transcription by RNA polymerase II [mutant phenotype: PMID 15620355]
- FHL1 acts in positive regulation of ribosomal protein gene transcription by RNA polymerase II [genetic interaction: PMID 15616569]
- FHL1 has sequence-specific DNA binding [high throughput direct assay: PMID 19111667]
- FHL1 has transcription coactivator binding; input IFH1 [physical interaction: PMID 15620355]
- FHL1 has transcription corepressor binding; input CRF1 [physical interaction: PMID 15620355]
Other statements:
- FHL1 (located in chromatin) [direct assay: PMID 15692568]
- FHL1 (located in nucleolus) [direct assay: PMID 15466158]
- FHL1 (located in nucleus) [direct assay: PMID 15466158]